microRNA: hsa-miR-661
Species: Mus musculus
Database: miRTarBase
Content: experimentally tested microRNA to target interactions; genes are those of the organism named

Weak evidence from HITS-CLIP聽, PMID 24038734 (1):
Tbc1d13
